Reactions with no subsystem in Acinetobacter baumannii AB5075 (part 5 of 6)
Subsystem of Curated model of A. baumannii AB5075 (BioModels MODEL2406250009), a genome-scale metabolic model of Acinetobacter baumannii AB5075. It holds 722 reactions and 348 genes.

- 2-Acyl-sn-glycero-3-phosphoethanolamine (n-C18:0) + H2O → Sn-Glycero-3-phosphoethanolamine + H+ + Octadecanoate (n-C18:0) in the cytosol. Lysophospholipase L2 (2-acylglycerophosphoethanolamine, n-C18:0) (EC 3.1.1.5), encoded by ABUW_1977. MetaNetX MNXR101188.
- 2-Acyl-sn-glycero-3-phosphoglycerol (n-C12:0) + H2O → Dodecanoate (n-C12:0) + Glycerophosphoglycerol + H+ in the cytosol. Lysophospholipase L2 (2-acylglycerophosphoglycerol, n-C12:0), no gene assigned. MetaNetX MNXR101190.
- Glycerophosphoglycerol + H2O → Glycerol + Glycerol 3-phosphate + H+ in the cytosol. Glycerophosphodiester phosphodiesterase (Glycerophosphoglycerol) (EC 3.1.4.46), encoded by ABUW_0613. MetaNetX MNXR100413.
- H+ + Malonyl-[acyl-carrier protein] → Acetyl-ACP + CO2 in the cytosol. Malonyl-ACP decarboxylase (EC 4.1.1.87, 2.3.1.-), encoded by ABUW_3065 or ABUW_2717 or (ABUW_2398 and ABUW_2399). KEGG R09482; MetaNetX MNXR101327.
- H2O + Mannobiose (beta-1,4) → 2 D-Mannose in the cytosol. Mannase, no gene assigned. MetaNetX MNXR101386.
- Two linked disacharide pentapeptide murein units (uncrosslinked, middle of chain) → D-Alanine + Two disacharide linked murein units, pentapeptide crosslinked tetrapeptide (A2pm->D-ala) (middle of chain) in the periplasm. Murein crosslinking transpeptidase 1A:(A2pm->D-ala) (periplasm), encoded by ABUW_1358 or ABUW_0283 or ABUW_0289 or ABUW_2876. MetaNetX MNXR101426.
- H2O + Two disacharide linked murein units, pentapeptide crosslinked tetrapeptide (A2pm->D-ala) (middle of chain) → D-Alanine + Two disacharide linked murein units, tetrapeptide corsslinked tetrapeptide (A2pm->D-ala) (middle of chain) in the periplasm. Murein D,D-carboxypeptidase (murein5px4p) (periplasm) (EC 3.4.16.4), encoded by ABUW_1070 or ABUW_1127. MetaNetX MNXR143206.
- H2O + Two disacharide linked murein units, tetrapeptide corsslinked tetrapeptide (A2pm->D-ala) (middle of chain) → Two linked disacharide tetrapeptide murein units (uncrosslinked, middle of chain) in the periplasm. Murein D,D-endopeptidase (murein4px4p) (periplasm), encoded by ABUW_3638. MetaNetX MNXR143210.
- H2O + Two linked disacharide tetrapeptide murein units (uncrosslinked, middle of chain) → D-Alanine + Two linked disacharide tetrapeptide and tripeptide murein units (uncrosslinked, middle of chain) in the periplasm. Murein L,D-carboxypeptidase (murein4p4p) (periplasm) (EC 3.4.17.13), no gene assigned. MetaNetX MNXR143238.
- H2O + Two linked disacharide tetrapeptide and tripeptide murein units (uncrosslinked, middle of chain) → D-Alanine + Two linked disacharide tripeptide murein units (uncrosslinked, middle of chain) in the periplasm. Murein L,D-carboxypeptidase (murein4p3p) (periplasm) (EC 3.4.17.13), no gene assigned. MetaNetX MNXR143240.
- Two linked disacharide tripeptide murein units (uncrosslinked, middle of chain) → 2 N-Acetyl-D-glucosamine(anhydrous)N-Acetylmuramyl-tripeptide in the periplasm. Murein lytic transglycosylase (murein3p3p) (periplasm), encoded by ABUW_2840 or ABUW_0928 or ABUW_0465 or ABUW_0925 or ABUW_1243 or ABUW_3708. MetaNetX MNXR143247.
- Two linked disacharide tetrapeptide and tripeptide murein units (uncrosslinked, middle of chain) → N-Acetyl-D-glucosamine(anhydrous)N-Acetylmuramyl-tripeptide + N-Acetyl-D-glucosamine(anhydrous)N-Acetylmuramyl-tetrapeptide in the periplasm. Murein lytic transglycosylase (murein4p3p) (periplasm), encoded by ABUW_2840 or ABUW_0928 or ABUW_0465 or ABUW_0925 or ABUW_1243 or ABUW_3708. MetaNetX MNXR143246.
- N-Acetyl-D-glucosamine(anhydrous)N-Acetylmuramyl-tetrapeptide + H2O → L-alanine-D-glutamate-meso-2,6-diaminoheptanedioate-D-alanine + N-Acetyl-D-glucosamine(anhydrous)N-Acetylmuramic acid in the periplasm. N-Acetyl-D-glucosamine(anhydrous)N-Acetylmuramyl-tetrapeptide amidase (periplasm), no gene assigned. MetaNetX MNXR95546.
- Two linked disacharide tetrapeptide murein units (uncrosslinked, middle of chain) → 2 N-Acetyl-D-glucosamine(anhydrous)N-Acetylmuramyl-tetrapeptide in the periplasm. Murein lytic transglycosylase (murein4p4p) (periplasm), encoded by ABUW_2840 or ABUW_0928 or ABUW_0465 or ABUW_0925 or ABUW_1243 or ABUW_3708. MetaNetX MNXR143245.
- H2O + Two disacharide linked murein units, pentapeptide crosslinked tetrapeptide (A2pm->D-ala) (middle of chain) → Two linked disacharide pentapeptide and tetrapeptide murein units (uncrosslinked, middle of chain) in the periplasm. Murein D,D-endopeptidase (murein5px4p) (periplasm), encoded by ABUW_3638. MetaNetX MNXR101436.
- H2O + Two linked disacharide pentapeptide and tetrapeptide murein units (uncrosslinked, middle of chain) → D-Alanine + Two linked disacharide tetrapeptide murein units (uncrosslinked, middle of chain) in the periplasm. Murein D,D-carboxypeptidase (murein5p4p) (periplasm) (EC 3.4.16.4), encoded by ABUW_1070 or ABUW_1127. MetaNetX MNXR143208.
- Two linked disacharide pentapeptide murein units (uncrosslinked, middle of chain) → D-Alanyl-D-alanine + Two disacharide linked murein units, pentapeptide corsslinked tripeptide (A2pm->A2pm) (middle of chain) in the periplasm. Murein crosslinking transpeptidase 1B:(A2pm->A2pm) (periplasm), encoded by ABUW_0289 or ABUW_1358. MetaNetX MNXR143204.
- H2O + Two disacharide linked murein units, pentapeptide corsslinked tripeptide (A2pm->A2pm) (middle of chain) → Two linked disacharide pentapeptide and tripeptide murein units (uncrosslinked, middle of chain) in the periplasm. Murein L,D-endopeptidase (murein5px3p) (periplasm), encoded by ABUW_1450 or ABUW_0978 or ABUW_0154 or ABUW_1082 or ABUW_2738. MetaNetX MNXR143243.
- H2O + Two linked disacharide pentapeptide and tripeptide murein units (uncrosslinked, middle of chain) → D-Alanine + Two linked disacharide tetrapeptide and tripeptide murein units (uncrosslinked, middle of chain) in the periplasm. Murein D,D-carboxypeptidase (murein5p3p) (periplasm) (EC 3.4.16.4), encoded by ABUW_1070 or ABUW_1127. MetaNetX MNXR143209.
- Three linked disacharide pentapeptide murein units (uncrosslinked, middle of chain) → 2 D-Alanine + Three disacharide linked murein units (pentapeptide crosslinked tetrapeptide (A2pm->D-ala) tetrapeptide corsslinked tetrapeptide (A2pm->D-ala)) (middle of chain) in the periplasm. Murein crosslinking transpeptidase 1A:(A2pm->D-ala) (periplasm), encoded by ABUW_1358 or ABUW_0283 or ABUW_0289 or ABUW_2876. MetaNetX MNXR143205.
- H2O + Three disacharide linked murein units (pentapeptide crosslinked tetrapeptide (A2pm->D-ala) tetrapeptide corsslinked tetrapeptide (A2pm->D-ala)) (middle of chain) → D-Alanine + Three disacharide linked murein units (tetrapeptide crosslinked tetrapeptide (A2pm->D-ala) & tetrapeptide corsslinked tetrapeptide (A2pm->D-ala)) (middle of chain) in the periplasm. Murein D,D-carboxypeptidase (murein5px4px4p) (periplasm) (EC 3.4.16.4), encoded by ABUW_1070 or ABUW_1127. MetaNetX MNXR143207.
- H2O + Three disacharide linked murein units (tetrapeptide crosslinked tetrapeptide (A2pm->D-ala) & tetrapeptide corsslinked tetrapeptide (A2pm->D-ala)) (middle of chain) → Three disacharide linked murein units (tetrapeptide crosslinked tetrapeptide (A2pm->D-ala), one uncrosslinked tetrapaptide) (middle of chain) in the periplasm. Murein D,D-endopeptidase (murein4px4px4p) (periplasm), encoded by ABUW_3638. MetaNetX MNXR143211.
- Three disacharide linked murein units (tetrapeptide crosslinked tetrapeptide (A2pm->D-ala), one uncrosslinked tetrapaptide) (middle of chain) → N-Acetyl-D-glucosamine(anhydrous)N-Acetylmuramyl-tetrapeptide + Two disacharide linked murein units, tetrapeptide corsslinked tetrapeptide (A2pm->D-ala) (middle of chain) in the periplasm. Murein lytic transglycosylase (murein4px4p4p) (periplasm), encoded by ABUW_2840 or ABUW_0928 or ABUW_0465 or ABUW_0925 or ABUW_1243 or ABUW_3708. MetaNetX MNXR143248.
- H2O + Two linked disacharide pentapeptide murein units (uncrosslinked, middle of chain) → D-Alanine + Two linked disacharide pentapeptide and tetrapeptide murein units (uncrosslinked, middle of chain) in the periplasm. Murein D,D-carboxypeptidase (murein5p5p) (periplasm) (EC 3.4.16.4), encoded by ABUW_1070 or ABUW_1127. MetaNetX MNXR101431.
- L-Malate + Ubiquinone-8 → Oxaloacetate + Ubiquinol-8 in the cytosol. Malate dehydrogenase (ubiquinone 8 as acceptor), encoded by ABUW_2973. Rhea 29083, 29084; MetaNetX MNXR101440.
- GTP + Oxaloacetate → CO2 + GDP + Phosphoenolpyruvate in the cytosol. PEPCK re (EC 4.1.1.32), encoded by ABUW_0913.
- 2-C-methyl-D-erythritol 2,4-cyclodiphosphate + H+ → 1-hydroxy-2-methyl-2-(E)-butenyl 4-diphosphate + H2O in the cytosol. 2C-methyl-D-erythritol 2,4 cyclodiphosphate dehydratase, encoded by ABUW_3377. MetaNetX MNXR101447.
- H+ + 1-hydroxy-2-methyl-2-(E)-butenyl 4-diphosphate + Nicotinamide adenine dinucleotide - reduced → Dimethylallyl diphosphate + H2O + Nicotinamide adenine dinucleotide in the cytosol. 1-hydroxy-2-methyl-2-(E)-butenyl 4-diphosphate reductase (dmpp) (EC 1.17.1.2), encoded by ABUW_2242. MetaNetX MNXR97524.
- H+ + 1-hydroxy-2-methyl-2-(E)-butenyl 4-diphosphate + Nicotinamide adenine dinucleotide - reduced → H2O + Isopentenyl diphosphate + Nicotinamide adenine dinucleotide in the cytosol. 1-hydroxy-2-methyl-2-(E)-butenyl 4-diphosphate reductase (ipdp) (EC 1.17.1.2), encoded by ABUW_0312 or ABUW_2242. MetaNetX MNXR100874.
- Farnesyl diphosphate + 8 Isopentenyl diphosphate → 8 Diphosphate + Undecaprenyl diphosphate in the cytosol. Undecaprenyl diphosphate synthase (EC 2.5.1.-, 2.5.1.31), encoded by ABUW_1737. MetaNetX MNXR105043.
- H2O + Undecaprenyl diphosphate → H+ + Phosphate + Undecaprenyl phosphate in the cytosol. Undecaprenyl-diphosphatase, encoded by ABUW_0729 or ABUW_3890. Rhea 17069, 17070; MetaNetX MNXR105042.
- Undecaprenyl phosphate + Uridine 5''-diphospho-{beta}-4-deoxy-4-amino-L-arabinose → Undecaprenyl phosphate-4-amino-4-deoxy-L-arabinose + UDP in the cytosol. Undecaprenyl phosphate 4-amino-4-deoxy L-arabinose synthase, encoded by ABUW_0963 or ABUW_2382. MetaNetX MNXR105134.
- 2-C-methyl-D-erythritol 2,4-cyclodiphosphate + Nicotinamide adenine dinucleotide - reduced → 1-hydroxy-2-methyl-2-(E)-butenyl 4-diphosphate + H2O + Nicotinamide adenine dinucleotide in the cytosol. 2C-methyl-D-erythritol 2,4 cyclodiphosphate dehydratase, encoded by ABUW_1619 or ABUW_3377. MetaNetX MNXR101448.
- H+ + Nicotinamide adenine dinucleotide phosphate - reduced + 0.5 O2 → H2O + Nicotinamide adenine dinucleotide phosphate in the cytosol. Mehler reaction (EC 1.6.3.2), encoded by ABUW_2086 or ABUW_3084. Rhea 37795, 37796; KEGG R10518; MetaNetX MNXR101456.
- Reduced thioredoxin + L methionine R oxide → H2O + L-Methionine + Oxidized thioredoxin in the cytosol. L methionine R oxide reductase  trdrd, no gene assigned.
- Reduced thioredoxin + L Methionine S oxide → H2O + L-Methionine + Oxidized thioredoxin in the cytosol. L methionine S oxide reductase  trdrd (EC 1.8.4.13, 1.8.4.14), no gene assigned.
- H2O + D-Mannose 6-phosphate → D-Mannose + Phosphate in the cytosol. Mannose 6-phosphate phosphatase, encoded by ABUW_3230. Rhea 28554, 28555; MetaNetX MNXR101671.
- 3 H2O + 3 Nicotinamide adenine dinucleotide phosphate + Methanethiol ⇌ 4 H+ + Methanesulfonate + 3 Nicotinamide adenine dinucleotide phosphate - reduced in the cytosol. Metanesulfonate reductase  NADPH2 (EC 1.8.2.2), no gene assigned. MetaNetX MNXR101743.
- H+ + Cis,cis-Muconate ⇌ Mucolactone in the cytosol. Muconate cycloisomerase (EC 5.5.1.1), encoded by ABUW_1877. Rhea 10640, 10641; KEGG R03959; MetaNetX MNXR101764.
- Mucolactone ⇌ 5-Oxo-4,5-dihydrofuran-2-acetate in the cytosol. Mucolactone isomerase (EC 5.3.3.4), encoded by ABUW_1876. Rhea 31123, 31124; KEGG R04260; MetaNetX MNXR101766.
- H+ + Cis,cis-Butadiene-1,2,4-tricarboxylate → 4-Carboxymuconolactone in the cytosol. MUCCY kt (EC 5.5.1.2), encoded by ABUW_1834.
- H+ + 4-Carboxymuconolactone → CO2 + 5-Oxo-4,5-dihydrofuran-2-acetate in the cytosol. 4CMLCL kt (EC 4.1.1.44), encoded by ABUW_1837.
- H+ + Nicotinamide adenine dinucleotide - reduced + Menaquinone 7 → Nicotinamide adenine dinucleotide + Menaquinol 7 in the cytosol. NADH dehydrogenase  Menaquinone 7  no proton, encoded by ABUW_1892. Rhea 35559, 35560; MetaNetX MNXR101871.
- H+ + Nicotinamide adenine dinucleotide - reduced + Ubiquinone-8 → Nicotinamide adenine dinucleotide + Ubiquinol-8 in the cytosol. NADH dehydrogenase (ubiquinone-8 ), encoded by ABUW_1069 or ABUW_3534. Rhea 29107, 29108; MetaNetX MNXR101872.
- H+ + Nicotinamide adenine dinucleotide phosphate - reduced + Ubiquinone-8 → Nicotinamide adenine dinucleotide phosphate + Ubiquinol-8 in the cytosol. NADPH Quinone Reductase (Ubiquinone-8), encoded by ABUW_0335 or ABUW_3443. Rhea 29111, 29112; MetaNetX MNXR101891.
- H+ + Ammonia ⇌ Ammonium in the cytosol. Ammomnium proton dissociation, spontaneous (no gene). MetaNetX MNXR101948.
- Nicotinamide adenine dinucleotide - reduced + 2 Nitric oxide + 2 O2 → H+ + Nicotinamide adenine dinucleotide + 2 Nitrate in the cytosol. Nitric oxide dioxygenase (EC 1.14.12.17), encoded by ABUW_0401. Rhea 19469, 19470; KEGG R05724; MetaNetX MNXR101996.
- Nitrate + Reduced thioredoxin → H2O + Nitrite + Oxidized thioredoxin in the cytosol. NTRARz, encoded by ABUW_2719. MetaNetX MNXR102061.
- 4 H+ + 3 Nicotinamide adenine dinucleotide - reduced + Nitrite → H2O + 3 Nicotinamide adenine dinucleotide + Ammonium hydroxide in the cytosol. Nitrite reductase (NADH), encoded by ABUW_1705. MetaNetX MNXR102068.
- H+ + Ammonium hydroxide ⇌ H2O + Ammonium in the cytosol. NH4OH dissociation, no gene assigned. MetaNetX MNXR101949.
- 4 H+ + 3 Nicotinamide adenine dinucleotide phosphate - reduced + Nitrite → H2O + 3 Nicotinamide adenine dinucleotide phosphate + Ammonium hydroxide in the cytosol. Nitrite reductase (NADPH) (EC 1.7.1.4), encoded by ABUW_1705. MetaNetX MNXR102069.
- Nicotinamide adenine dinucleotide phosphate - reduced + 2 Nitric oxide + 2 O2 → H+ + Nicotinamide adenine dinucleotide phosphate + 2 Nitrate in the cytosol. Nitric oxide dioxygenase (EC 1.14.12.17), encoded by ABUW_0401. Rhea 19465, 19466; KEGG R05725; MetaNetX MNXR101997.
- H+ + Nicotinamide adenine dinucleotide - reduced + O2 → Hydrogen peroxide + Nicotinamide adenine dinucleotide in the cytosol. NADH oxidase (EC 1.6.3.3, 1.6.3.1), encoded by ABUW_2545. Rhea 11264, 11265; KEGG R07171; MetaNetX MNXR102010.
- O-Succinylbenzoyl-CoA → Coenzyme A + 1,4-Dihydroxy-2-naphthoate in the cytosol. Naphthoate synthase (EC 4.1.3.36), encoded by ABUW_2279. Rhea 15525, 15526; KEGG R04150; MetaNetX MNXR102012.
- 1,4-Dihydroxy-2-naphthoate + All-trans-Octaprenyl diphosphate → 2-Demethylmenaquinone 8 + CO2 + H+ + Diphosphate in the cytosol. 1,4-dihydroxy-2-naphthoate octaprenyltransferase, no gene assigned. MetaNetX MNXR97406.
- 2-Demethylmenaquinone 8 + S-Adenosyl-L-methionine → S-Adenosyl-L-homocysteine + H+ + Menaquinone 8 in the cytosol. S-adenosylmethione:2-demethylmenaquinone methyltransferase, encoded by ABUW_2214 or ABUW_3527. MetaNetX MNXR95823.
- L-Aspartate + Menaquinone 8 → H+ + Iminoaspartate + Menaquinol 8 in the cytosol. L-aspartate oxidase, encoded by ABUW_1026. Rhea 29191, 29192; MetaNetX MNXR96092.
- Menaquinol 8 + 2 O2 → 2 H+ + Menaquinone 8 + 2 Superoxide anion in the cytosol. Quinol monooxygenase (menaquinol 8), encoded by ABUW_0334. Rhea 29183, 29184; MetaNetX MNXR103393.
- (S)-Dihydroorotate + Menaquinone 8 → Menaquinol 8 + Orotate in the cytosol. Dihydroorotic acid (menaquinone-8), encoded by ABUW_1444. Rhea 29199, 29200; MetaNetX MNXR97421.
- L-Lactate + Menaquinone 8 → Menaquinol 8 + Pyruvate in the cytosol. L-Lactate dehydrogenase (menaquinone) (EC 1.1.2.3), encoded by ABUW_3812. MetaNetX MNXR101275.
- L-Malate + Menaquinone 8 → Menaquinol 8 + Oxaloacetate in the cytosol. Malate dehydrogenase (menaquinone 8 as acceptor), encoded by ABUW_2973. Rhea 29087, 29088; MetaNetX MNXR101441.
- H+ + Menaquinone 8 + Nicotinamide adenine dinucleotide - reduced → Menaquinol 8 + Nicotinamide adenine dinucleotide in the cytosol. NADH dehydrogenase (menaquinone-8 & 0 protons), encoded by ABUW_1069 or ABUW_0457 or ABUW_3534. Rhea 29243, 29244; MetaNetX MNXR101863.
- H+ + Menaquinone 8 + Nicotinamide adenine dinucleotide phosphate - reduced → Menaquinol 8 + Nicotinamide adenine dinucleotide phosphate in the cytosol. NADPH Quinone Reductase (Menaquinone-8), encoded by ABUW_0335 or ABUW_0457. Rhea 29115, 29116; MetaNetX MNXR101892.
- Nitric oxide + Superoxide anion → Nitrate in the cytosol. NO, no gene assigned. MetaNetX MNXR101982.
- 2-Demethylmenaquinone 8 + H+ + Nicotinamide adenine dinucleotide - reduced → 2-Demethylmenaquinol 8 + Nicotinamide adenine dinucleotide in the cytosol. NADH dehydrogenase (demethylmenaquinone-8 & 0 protons), encoded by ABUW_1069 or ABUW_3534. Rhea 30507, 30508; MetaNetX MNXR101876.
- 2-Demethylmenaquinol 8 + S-Adenosyl-L-methionine → S-Adenosyl-L-homocysteine + H+ + Menaquinol 8 in the cytosol. S-adenosylmethione:2-demthylmenaquinole methyltransferase (menaquinone 8) (EC 2.1.1.163), encoded by ABUW_3527. Rhea 30063, 30064; MetaNetX MNXR95819.
- 2-Demethylmenaquinol 8 + Fumarate → 2-Demethylmenaquinone 8 + Succinate in the cytosol. Fumarate reductase (EC 1.3.99.1), no gene assigned. MetaNetX MNXR99639.
- 2-Demethylmenaquinone 8 + H+ + Nicotinamide adenine dinucleotide phosphate - reduced → 2-Demethylmenaquinol 8 + Nicotinamide adenine dinucleotide phosphate in the cytosol. NADPH Quinone Reductase (2-Demethylmenaquinone-8), encoded by ABUW_0335. Rhea 30511, 30512; MetaNetX MNXR101893.
- Ubiquinone-8 + Succinate → Fumarate + Ubiquinol-8 in the cytosol. Succinate dehydrogenase (irreversible), encoded by (ABUW_0870 and ABUW_0868 and ABUW_0871) or ABUW_2113 or (ABUW_0870 and ABUW_0871) or (ABUW_0870 and ABUW_0868 and ABUW_0869 and ABUW_0871). Rhea 29187, 29188; MetaNetX MNXR99641.
- L-Aspartate + Fumarate → H+ + Iminoaspartate + Succinate in the cytosol. L-aspartate oxidase (EC 1.5.99.-), encoded by ABUW_1026. Rhea 30043, 30044; MetaNetX MNXR96093.
- DIMP + H2O → Deoxyinosine + Phosphate in the cytosol. 5'-nucleotidase (dIMP), no gene assigned. Rhea 29383, 29384; MetaNetX MNXR102031.
- DTTP + H2O → DTMP + H+ + Diphosphate in the cytosol. Nucleoside triphosphate pyrophosphorylase (dttp) (EC 3.6.1.19, 3.6.1.9), encoded by ABUW_3300. Rhea 28534, 28535; KEGG R11323; MetaNetX MNXR97809.
- 4-Methyl-2-oxopentanoate + Coenzyme A + Nicotinamide adenine dinucleotide → CO2 + Nicotinamide adenine dinucleotide - reduced + Isovaleryl-CoA in the cytosol. 2-oxoisovalerate dehydrogenase (acylating; 4-methyl-2-oxopentaoate) (EC 1.2.1.25, 1.2.1.-), encoded by ABUW_2128. Rhea 25177, 25178; KEGG R01651; MetaNetX MNXR102172.
- 3-Methyl-2-oxobutanoate + Coenzyme A + Nicotinamide adenine dinucleotide → CO2 + Nicotinamide adenine dinucleotide - reduced + Isobutyryl-CoA in the cytosol. 2-oxoisovalerate dehydrogenase (acylating; 3-methyl-2-oxobutanoate) (EC 1.2.1.25), encoded by ABUW_2128. Rhea 13997, 13998; KEGG R01210; MetaNetX MNXR102173.
- (S)-3-Methyl-2-oxopentanoate + Coenzyme A + Nicotinamide adenine dinucleotide → CO2 + Nicotinamide adenine dinucleotide - reduced + 2-Methylbutanoyl-CoA in the cytosol. 2-oxoisovalerate dehydrogenase (acylating; 3-methyl-2-oxopentanoate) (EC 1.2.1.25, 1.2.1.-), encoded by ABUW_2128. Rhea 30907, 30908; MetaNetX MNXR102174.
- O2 + 2 2-Methylbutanoyl-CoA → 2 H2O + 2 Trans-2-Methylbut-2-enoyl-CoA in the cytosol. Acyl CoA dehydrogenase  2 methylbutnoyl CoA (EC 1.3.99.2), encoded by ABUW_2386 or ABUW_2467. MetaNetX MNXR95309.
- 2-Octaprenylphenol + 0.5 O2 → 2-Octaprenyl-6-hydroxyphenol in the cytosol. 2-Octaprenylphenol hydroxylase, encoded by ABUW_3529. MetaNetX MNXR102203.
- H+ + 5-Carboxy-2-oxohept-3-enedioate → CO2 + 2-Hydroxyhepta-2-4-dienedioate in the cytosol. 5 carboxy 2 oxohept 3 enedioate decarboxylation, encoded by ABUW_0453. MetaNetX MNXR142617.
- H2O + 2-Hydroxyhepta-2-4-dienedioate → 4-Hydroxy-2-ketopimelate in the cytosol. 2hh24dd hydratase, no gene assigned. MetaNetX MNXR94799.
- 4-Hydroxy-2-ketopimelate → Pyruvate + Succinic semialdehyde in the cytosol. 4h2kpi Lyase (EC 4.1.2.52), no gene assigned. Rhea 25788, 25789; KEGG R01645; MetaNetX MNXR95000.
- 2-Hydroxyhepta-2-4-dienedioate ⇌ 2-Oxohept-3-ene-1,7-dioate in the cytosol. 2-hydroxyhepta-2,4-diene-1,7-dioate isomerase, encoded by ABUW_0453. MetaNetX MNXR143163.
- Chorismate + Ammonium → 4-amino-4-deoxychorismate + H2O in the cytosol. PABB (EC 2.6.1.85), encoded by ABUW_3246. KEGG R05552; MetaNetX MNXR102311.
- KDO(2)-lipid (A) + Phosphatidylethanolamine (dihexadec-9enoyl, n-C16:1) → 1,2-Diacyl-sn-glycerol (dihexadec-9-enoyl, n-C16:1) + Phosphoethanolamine KDO(2)-lipid (A) in the periplasm. Phosphoethanolamine transferase (c-C16:1), encoded by ABUW_0827. MetaNetX MNXR102499.
- KDO(2)-lipid (A) + Phosphatidylethanolamine (dioctadec-11-enoyl, n-C18:1) → 1,2-Diacyl-sn-glycerol (dioctadec-11-enoyl, n-C18:1) + Phosphoethanolamine KDO(2)-lipid (A) in the periplasm. Phosphoethanolamine transferase (c-C16:1), encoded by ABUW_0827. MetaNetX MNXR102500.
- 3-Phospho-D-glycerate ⇌ D-Glycerate 2-phosphate in the cytosol. Phosphoglycerate mutase (EC 5.4.2.12), encoded by ABUW_1382.
- H2O + Phosphatidylglycerophosphate (didodecanoyl, n-C12:0) → Phosphatidylglycerol (didodecanoyl, n-C12:0) + Phosphate in the periplasm. Phosphatidylglycerol phosphate phosphatase (periplasm, n-C14:0) (EC 3.1.3.27), encoded by ABUW_0091. MetaNetX MNXR102560.
- H2O + Phosphatidylglycerol (didodecanoyl, n-C12:0) → 2-Acyl-sn-glycero-3-phosphoglycerol (n-C12:0) + Dodecanoate (n-C12:0) + H+ in the periplasm. Phospholipase A1 (phosphatidylglycerol, n-C12:0) (periplasm), encoded by ABUW_1803. MetaNetX MNXR102981.
- H2O + Phosphatidylglycerol (didodecanoyl, n-C12:0) → 1-Acyl-sn-glycero-3-phosphoglycerol (n-C12:0) + Dodecanoate (n-C12:0) + H+ in the periplasm. Phospholipase A2 (phosphatidylglycerol, n-C12:0) (periplasm), encoded by ABUW_1803. MetaNetX MNXR103003.
- 1-Acyl-sn-glycero-3-phosphoglycerol (n-C12:0) + H2O → Dodecanoate (n-C12:0) + Glycerophosphoglycerol + H+ in the periplasm. Lysophospholipase L1 (2-acylglycerophosphoglycerol, n-C12:0) (periplasm), encoded by ABUW_2912. MetaNetX MNXR101155.
- Glycerophosphoglycerol + H2O → Glycerol + Glycerol 3-phosphate + H+ in the periplasm. Glycerophosphodiester phosphodiesterase (Glycerophosphoglycerol) (EC 3.1.4.46), no gene assigned. MetaNetX MNXR100413.
- 2 Phosphatidylglycerol (ditetradecanoyl, n-C14:0) ⇌ Cardiolipin (tetratetradecanoyl, n-C14:0) + Glycerol in the periplasm. Cardiolipin synthase (periplasmic, n-C14:0), encoded by ABUW_0503. MetaNetX MNXR96782.
- Cardiolipin (tetratetradecanoyl, n-C14:0) + H2O → H+ + 1,2-ditetradecanoyl-sn-glycerol 3-phosphate + Phosphatidylglycerol (ditetradecanoyl, n-C14:0) in the periplasm. Cardiolipin hydrolase (periplasm, n-C14:0), no gene assigned. MetaNetX MNXR96775.
- H2O + 1,2-ditetradecanoyl-sn-glycerol 3-phosphate → 1-tetradecanoyl-sn-glycerol 3-phosphate + H+ + Tetradecanoate (n-C14:0) in the periplasm. Phospholipase A2 (phosphatidate, n-C14:0) (periplasm) (EC 3.1.1.4), encoded by ABUW_1803. MetaNetX MNXR102990.
- 1-tetradecanoyl-sn-glycerol 3-phosphate + H2O → Glycerol 3-phosphate + H+ + Tetradecanoate (n-C14:0) in the periplasm. Lysophospholipase L1 (2-acylglycerophosphotidate, n-C14:0) (periplasm) (EC 3.1.1.5), encoded by ABUW_2912. MetaNetX MNXR101142.
- H2O + Phosphatidylglycerol (ditetradecanoyl, n-C14:0) → 2-Acyl-sn-glycero-3-phosphoglycerol (n-C14:0) + H+ + Tetradecanoate (n-C14:0) in the periplasm. Phospholipase A1 (phosphatidylglycerol, n-C14:0) (periplasm), encoded by ABUW_1803. MetaNetX MNXR102982.
- H2O + Phosphatidylglycerol (ditetradecanoyl, n-C14:0) → 1-Acyl-sn-glycero-3-phosphoglycerol (n-C14:0) + H+ + Tetradecanoate (n-C14:0) in the periplasm. Phospholipase A2 (phosphatidylglycerol, n-C14:0) (periplasm), encoded by ABUW_1803. MetaNetX MNXR103004.
- 1-Acyl-sn-glycero-3-phosphoglycerol (n-C14:0) + H2O → Glycerophosphoglycerol + H+ + Tetradecanoate (n-C14:0) in the periplasm. Lysophospholipase L1 (2-acylglycerophosphoglycerol, n-C14:0) (periplasm), encoded by ABUW_2912. MetaNetX MNXR101156.
- 2 Phosphatidylglycerol (ditetradec-7-enoyl, n-C14:1) ⇌ Cardiolipin (tetratetradec-7-enoyl, n-C14:1) + Glycerol in the periplasm. Cardiolipin synthase (periplasmic, n-C14:1), encoded by ABUW_0503. MetaNetX MNXR96783.
- Cardiolipin (tetratetradec-7-enoyl, n-C14:1) + H2O → H+ + 1,2-ditetradec-7-enoyl-sn-glycerol 3-phosphate + Phosphatidylglycerol (ditetradec-7-enoyl, n-C14:1) in the periplasm. Cardiolipin hydrolase (periplasm, n-C14:1), no gene assigned. MetaNetX MNXR96776.
- H2O + 1,2-ditetradec-7-enoyl-sn-glycerol 3-phosphate → 1,2-Diacyl-sn-glycerol (ditetradec-7-enoyl, n-C14:1) + Phosphate in the periplasm. Phosphatidate phosphatase (periplasmic, n-C14:1), no gene assigned. MetaNetX MNXR102349.
- H2O + 1,2-ditetradec-7-enoyl-sn-glycerol 3-phosphate → 1-tetradec-7-enoyl-sn-glycerol 3-phosphate + H+ + Tetradecenoate (n-C14:1) in the periplasm. Phospholipase A2 (phosphatidate, n-C14:1) (periplasm) (EC 3.1.1.4), encoded by ABUW_1803. MetaNetX MNXR102991.
- 1-tetradec-7-enoyl-sn-glycerol 3-phosphate + H2O → Glycerol 3-phosphate + H+ + Tetradecenoate (n-C14:1) in the periplasm. Lysophospholipase L1 (2-acylglycerophosphotidate, n-C14:1) (periplasm) (EC 3.1.1.5), encoded by ABUW_2912. MetaNetX MNXR101143.
- H2O + Phosphatidylglycerol (ditetradec-7-enoyl, n-C14:1) → 2-Acyl-sn-glycero-3-phosphoglycerol (n-C14:1) + H+ + Tetradecenoate (n-C14:1) in the periplasm. Phospholipase A1 (phosphatidylglycerol, n-C14:1) (periplasm), encoded by ABUW_1803. MetaNetX MNXR102983.
- H2O + Phosphatidylglycerol (ditetradec-7-enoyl, n-C14:1) → 1-Acyl-sn-glycero-3-phosphoglycerol (n-C14:1) + H+ + Tetradecenoate (n-C14:1) in the periplasm. Phospholipase A2 (phosphatidylglycerol, n-C14:1) (periplasm), encoded by ABUW_1803. MetaNetX MNXR103005.
- 1-Acyl-sn-glycero-3-phosphoglycerol (n-C14:1) + H2O → Glycerophosphoglycerol + H+ + Tetradecenoate (n-C14:1) in the periplasm. Lysophospholipase L1 (2-acylglycerophosphoglycerol, n-C14:1) (periplasm), encoded by ABUW_2912. MetaNetX MNXR101157.
- 2 Phosphatidylglycerol (dihexadecanoyl, n-C16:0) ⇌ Cardiolipin (tetrahexadecanoyl, n-C16:0) + Glycerol in the periplasm. Cardiolipin synthase (periplasmic, n-C16:0), encoded by ABUW_0503. MetaNetX MNXR96784.
- Cardiolipin (tetrahexadecanoyl, n-C16:0) + H2O → H+ + 1,2-dihexadecanoyl-sn-glycerol 3-phosphate + Phosphatidylglycerol (dihexadecanoyl, n-C16:0) in the periplasm. Cardiolipin hydrolase (periplasm, n-C16:0), no gene assigned. MetaNetX MNXR96777.
- H2O + 1,2-dihexadecanoyl-sn-glycerol 3-phosphate → 1-hexadecanoyl-sn-glycerol 3-phosphate + H+ + Hexadecanoate (n-C16:0) in the periplasm. Phospholipase A2 (phosphatidate, n-C16:0) (periplasm) (EC 3.1.1.4), encoded by ABUW_1803. MetaNetX MNXR102992.
- 1-hexadecanoyl-sn-glycerol 3-phosphate + H2O → Glycerol 3-phosphate + H+ + Hexadecanoate (n-C16:0) in the periplasm. Lysophospholipase L1 (2-acylglycerophosphotidate, n-C16:0) (periplasm) (EC 3.1.1.5), encoded by ABUW_2912. MetaNetX MNXR101144.
- H2O + Phosphatidylglycerol (dihexadecanoyl, n-C16:0) → 2-Acyl-sn-glycero-3-phosphoglycerol (n-C16:0) + H+ + Hexadecanoate (n-C16:0) in the periplasm. Phospholipase A1 (phosphatidylglycerol, n-C16:0) (periplasm), encoded by ABUW_1803. MetaNetX MNXR102984.
- H2O + Phosphatidylglycerol (dihexadecanoyl, n-C16:0) → 1-Acyl-sn-glycero-3-phosphoglycerol (n-C16:0) + H+ + Hexadecanoate (n-C16:0) in the periplasm. Phospholipase A2 (phosphatidylglycerol, n-C16:0) (periplasm), encoded by ABUW_1803. MetaNetX MNXR103006.
- 1-Acyl-sn-glycero-3-phosphoglycerol (n-C16:0) + H2O → Glycerophosphoglycerol + H+ + Hexadecanoate (n-C16:0) in the periplasm. Lysophospholipase L1 (2-acylglycerophosphoglycerol, n-C16:0) (periplasm), encoded by ABUW_2912. MetaNetX MNXR101158.
- 2 Phosphatidylglycerol (dihexadec-9-enoyl, n-C16:1) ⇌ Cardiolipin (tetrahexadec-9-enoyl, n-C16:1) + Glycerol in the periplasm. Cardiolipin synthase (periplasmic, n-C16:1), encoded by ABUW_0503. MetaNetX MNXR96786.
- Cardiolipin (tetrahexadec-9-enoyl, n-C16:1) + H2O → H+ + 1,2-dihexadec-9-enoyl-sn-glycerol 3-phosphate + Phosphatidylglycerol (dihexadec-9-enoyl, n-C16:1) in the periplasm. Cardiolipin hydrolase (periplasm, n-C16:1), no gene assigned. MetaNetX MNXR96778.
- H2O + 1,2-dihexadec-9-enoyl-sn-glycerol 3-phosphate → 1-hexadec-9-enoyl-sn-glycerol 3-phosphate + H+ + Hexadecenoate (n-C16:1) in the periplasm. Phospholipase A2 (phosphatidate, n-C16:1) (periplasm), encoded by ABUW_1803. MetaNetX MNXR102993.
- 1-hexadec-9-enoyl-sn-glycerol 3-phosphate + H2O → Glycerol 3-phosphate + H+ + Hexadecenoate (n-C16:1) in the periplasm. Lysophospholipase L1 (2-acylglycerophosphotidate, n-C16:1) (periplasm), encoded by ABUW_2912. MetaNetX MNXR101145.
- H2O + Phosphatidylglycerol (dihexadec-9-enoyl, n-C16:1) → 2-Acyl-sn-glycero-3-phosphoglycerol (n-C16:1) + H+ + Hexadecenoate (n-C16:1) in the periplasm. Phospholipase A1 (phosphatidylglycerol, n-C16:1) (periplasm), encoded by ABUW_1803. MetaNetX MNXR102985.